Pathway: L-tryptophan biosynthesis
Organism: Bacillus cereus (strain ZK / E33L)

Class: Amino-acid biosynthesis

Sub-pathway: L-tryptophan from chorismate
Step 2 of 5: Anthranilate phosphoribosyltransferase, gene trpD (BCE33L1132), UniProt Q63ED0, EC 2.4.2.18
  N-(5-phospho-beta-D-ribosyl)anthranilate + diphosphate = 5-phospho-alpha-D-ribose 1-diphosphate + anthranilate [RHEA:11768]
  Cofactors: Mg(2+)
  Function: Catalyzes the transfer of the phosphoribosyl group of 5-phosphorylribose-1-pyrophosphate (PRPP) to anthranilate to yield N-(5'-phosphoribosyl)-anthranilate (PRA).
  Evidence for the pathway: by sequence model
Step 3 of 5: N-(5'-phosphoribosyl)anthranilate isomerase, gene trpF (BCE33L1134), UniProt Q63EC8, EC 5.3.1.24
  N-(5-phospho-beta-D-ribosyl)anthranilate = 1-(2-carboxyphenylamino)-1-deoxy-D-ribulose 5-phosphate [RHEA:21540]
  Evidence for the pathway: by sequence model
Step 4 of 5: Indole-3-glycerol phosphate synthase, gene trpC (BCE33L1133), UniProt Q63EC9, EC 4.1.1.48
  1-(2-carboxyphenylamino)-1-deoxy-D-ribulose 5-phosphate + H(+) = (1S,2R)-1-C-(indol-3-yl)glycerol 3-phosphate + CO2 + H2O [RHEA:23476]
  Evidence for the pathway: by sequence model
Step 5 of 5: Tryptophan synthase alpha chain, gene trpA (BCE33L1136), UniProt Q63EC6, EC 4.2.1.20
  (1S,2R)-1-C-(indol-3-yl)glycerol 3-phosphate + L-serine = D-glyceraldehyde 3-phosphate + L-tryptophan + H2O [RHEA:10532]
  Function: The alpha subunit is responsible for the aldol cleavage of indoleglycerol phosphate to indole and glyceraldehyde 3-phosphate.
  Evidence for the pathway: by sequence model
Step 5 of 5: Tryptophan synthase beta chain, gene trpB (BCE33L1135), UniProt Q63EC7, EC 4.2.1.20
  (1S,2R)-1-C-(indol-3-yl)glycerol 3-phosphate + L-serine = D-glyceraldehyde 3-phosphate + L-tryptophan + H2O [RHEA:10532]
  Cofactors: pyridoxal 5'-phosphate
  Evidence for the pathway: by sequence model
